MetaCyc pathway: superpathway of hyoscyamine and scopolamine biosynthesis

12 reactions in ModelSEED biochemistry, ordered through shared intermediates.

1. rxn00854 | S-Adenosyl-L-methionine:putrescine N-methyltransferase | S-Adenosyl-L-methionine + Putrescine <=> S-Adenosyl-homocysteine + H+ + N-Methylputrescine | EC 2.1.1.53
2. rxn03639 | R05334 | H2O + O2 + N-Methylputrescine => NH3 + H2O2 + 4-Methylaminobutanal | EC 1.4.3.21, 1.4.3.22
3. rxn03640 | R05335 | 4-Methylaminobutanal => H2O + 1-Methylpyrrolinium
4. rxn02033 | pseudotropine:NADP+ 3-oxidoreductase | NADP + Tropine <=> NADPH + H+ + Tropinone | EC 1.1.1.206; dG'0 2.1 +/- 0.4 kcal/mol (eQuilibrator)
5. rxn11675 | RXN-8252.c | Hygrine => CO2 + 1-Methylpyrrolinium
6. rxn24721 | RXN-8251.c | Hygrine <=> UNKNOWN
7. rxn24722 | RXN-8253.c | UNKNOWN <=> Tropinone
8. rxn24723 | RXN-8254.c | Tropine + phenyllactatyl-CoA => CoA + 6 H+ + Littorine | EC 2.3.1.185
9. rxn12081 | R08434 | Littorine <=> Daturine | dG'0 1.0 +/- 0.1 kcal/mol (eQuilibrator)
10. rxn02702 | L-Hyoscyamine,2-oxoglytarate:oxygen oxidoreductase ((6S)-hydroxylating) | O2 + 2-Oxoglutarate + Daturine => CO2 + Succinate + (6S)-Hydroxyhyoscyamine | EC 1.14.11.11
11. rxn02654 | (6S)-6-Hydroxyhyoscyamine,2-oxoglutarate oxidoreductase (epoxide-forming) | O2 + 2-Oxoglutarate + (6S)-Hydroxyhyoscyamine => H2O + CO2 + Succinate + H+ + Scopolamine | EC 1.14.11.14, 1.14.20.13
12. rxn39900 | (R)-phenyllactyl-CoA:tropine O-phenyllactyltransferase | Tropine + (R)-Phenyllactyl-CoA <=> CoA + Littorine | dG'0 0.2 +/- 0.6 kcal/mol (eQuilibrator)

Classes: Tropane Alkaloid Biosynthesis; Alkaloid Biosynthesis; Nitrogen-Containing Secondary Compound Biosynthesis; Secondary Metabolite Biosynthesis

Contains: hyoscyamine and scopolamine biosynthesis; N-methyl-Δ1-pyrrolinium cation biosynthesis